MNXR171922: reaction in the MetaNetX namespace

Reaction: (5Z,8Z,11Z,14Z)-eicosatetraenoate + H(+) + methanol = 1-O-methyl-(5Z,8Z,11Z,14Z)-eicosatetraenoate + H2O
Mass and charge balanced.
Compounds:
- (5Z,8Z,11Z,14Z)-eicosatetraenoate (MNXM1107770; chebi:32395), C20H31O2, charge -1, SMILES CCCCC/C=C\C/C=C\C/C=C\C/C=C\CCCC(=O)[O-]
- H(+) (MNXM1; mnx:PROTON), H, charge 1, SMILES [H+]
- methanol (MNXM729799; chebi:17790), CH4O, charge 0, SMILES [H]OC([H])([H])[H]
- 1-O-methyl-(5Z,8Z,11Z,14Z)-eicosatetraenoate (MNXM728176; chebi:78033), C21H34O2, charge 0, SMILES CCCCC/C=C\C/C=C\C/C=C\C/C=C\CCCC(=O)OC
- H2O (WATER; mnx:WATER), H2O, charge 0, SMILES [H]O[H]

The same reaction in each source database:
- Rhea 63052: 1-O-methyl-(5Z,8Z,11Z,14Z)-eicosatetraenoate + H2O = methanol + (5Z,8Z,11Z,14Z)-eicosatetraenoate + H(+)
